Pathway figure: Nutrient availability affects cellular response to stress signals
Paper: Glucose and glutamine availability regulate HepG2 transcriptional responses to low oxygen. Alvina G. Lai, et al. Wellcome Open Res. 2018;3:126. PMC6178907, Figure 1

Caption: Cellular response to low oxygen as mediated through HIFs and alpha-ketoglutarate-dependent dioxygenases signalling. HIF-1α is hydroxylated by prolyl-4-hydroxylases 1-3 (PHD1-3) under normoxic conditions and targets the protein for proteasomal degradation by the von Hippel-Lindau (VHL)-E3 ubiquitin ligase complex. Under hypoxia, PHDs are no longer active, allowing s HIF-1α translocation to the nucleus where it heterodimerises with HIF-1β. This heterodimer recognizes and binds to the hypoxia responsive element (HRE), recruits p300 and activates its target genes. The HIF-independent pathway involves the oxygen-dependent dioxygenases. TETs promote the conversion of 5-methylcytosine to 5-hydroxymethylcytosine to achieve demethylation. Under hypoxia, it is thought that TETs promote DNA hypermethylation through a decrease in its activity due to oxygen shortage, resulting in the accumulation of 5-methylcytosine and DNA hypermethylation in tumours.
